MNXR186375: reaction in the MetaNetX namespace

Reaction: CMP + H(+) + alpha-N-Acetylneuraminyl-2,3-beta-D-galactosyl-1,3-N-acetyl-alpha-D- galactosaminyl-R = CMP-N-acetyl-beta-neuraminate + Core1
Mass and charge balanced.
Compounds:
- CMP (MNXM1103302; chebi:60377), C9H12N3O8P, charge -2, SMILES NC1=NC(=O)N([C@@H]2O[C@H](COP(=O)([O-])[O-])[C@@H](O)[C@H]2O)C=C1
- H(+) (MNXM1; mnx:PROTON), H, charge 1, SMILES [H+]
- alpha-N-Acetylneuraminyl-2,3-beta-D-galactosyl-1,3-N-acetyl-alpha-D- galactosaminyl-R (MNXM734035; seedM:cpd02982), C28H44N3O20*3, charge 0, SMILES [*][NH2+][C@H](C([*])=O)C([*])O[C@H]1O[C@H](CO)[C@H](O)[C@H](O[C@@H]2O[C@H](CO)[C@H](O)[C@H](O[C@]3(C(=O)[O-])C[C@H](O)[C@@H](NC(C)=O)[C@H]([C@H](O)[C@H](O)CO)O3)[C@H]2O)[C@H]1NC(C)=O
- CMP-N-acetyl-beta-neuraminate (MNXM1103953; chebi:57812), C20H29N4O16P, charge -2, SMILES CC(=O)N[C@H]1[C@H]([C@H](O)[C@H](O)CO)O[C@](OP(=O)([O-])OC[C@H]2O[C@@H](N3C=CC(N)=NC3=O)[C@H](O)[C@@H]2O)(C(=O)[O-])C[C@@H]1O
- Core1 (MNXM744370; seedM:cpd37158), C17H28N2O12*3, charge 1, SMILES [*][NH2+][C@H](C([*])=O)C([*])O[C@H]1O[C@H](CO)[C@H](O)[C@H](O[C@@H]2O[C@H](CO)[C@H](O)[C@H](O)[C@H]2O)[C@H]1NC(C)=O

The same reaction in each source database:
- ModelSEED rxn45579: CMP-N-acetylneuraminate + Core1 = CMP + H+ + alpha-N-Acetylneuraminyl-2,3-beta-D-galactosyl-1,3-N-acetyl-alpha-D- galactosaminyl-R
